L-Threonyl-Threonyl-Carrier-Proteins (cpd37268) in ModelSEED biochemistry

formula C18H34N4O10PR2S, charge 1; SMILES *[NH2+][C@@H](COP(=O)([O-])OCC(C)(C)[C@@H](O)C(=O)NCCC(=O)NCCSC(=O)[C@@H]([NH3+])[C@@H](C)O)C(*)=O

Synonyms: an L-threonyl-[L-threonyl-carrier protein]

MetaCyc L-Threonyl-Threonyl-Carrier-Proteins

Formed in:
- ATP + L-Threonine + ACP <=> PPi + AMP + L-Threonyl-Threonyl-Carrier-Proteins (rxn41860, EC 6.2.1.ab)
- ACP + L-threonyl-AMP <=> AMP + H+ + L-Threonyl-Threonyl-Carrier-Proteins (rxn48458)
Consumed in:
- O2 + 2-Oxoglutarate + Cl- + L-Threonyl-Threonyl-Carrier-Proteins <=> H2O + CO2 + Succinate + 4-Cl-L-Threonyl-PCP (rxn42633, EC 1.14.20.15)
- 2,3-dihydroxybenzoate-VibB + L-Threonyl-Threonyl-Carrier-Proteins <=> ACP + DHB-threonyl-Threonyl-Carrier-Proteins (rxn44083)
- 2 NADPH + Salicyl-NRPS + L-Threonyl-Threonyl-Carrier-Proteins + a malonyl-[MbtD non-ribosomal peptide synthase] + N6-[(2Z)-unsaturated long-chain fatty acyl]-N6-hydroxy-L-lysyl-[MbtE peptidyl-carrier protein] + N6-hydroxy-L-lysyl-[MbtF peptidyl-carrier domain] <=> 2 H2O + 2 NADP + 2 ACP + a pre-mycobactin + an [MbtD non-ribosomal peptide synthase] + a holo-[MbtE peptidyl-carrier protein] + a holo-[MbtF peptidyl-carrier domain] (rxn57543)